Renin secretion
Signed signalling graph, receptors to effectors. Organism: Homo sapiens.

calcium atom activates (+) PDE1A; CALML6
calcium atom inhibits (-) ADCY5
CALML6 (any of CALML6, CALML5, CALM1, CALM2, CALM3, CALML3) activates (+) PPP3CA
AGTR1 activates (+) GNAQ; Ile(5)-angiotensin II
Atrial natriuretic peptide activates (+) NPR1
NPR1 activates (+) 3',5'-cyclic GMP
adenosine activates (+) ADORA1
ADORA1 activates (+) GNAI1
GNAI1 (any of GNAI1, GNAI2, GNAI3) inhibits (-) ADCY5
prostaglandin E2 activates (+) PTGER2
nitric oxide activates (+) GUCY1A2
GUCY1A2 (any of GUCY1A2, GUCY1A1, GUCY1B1) activates (+) 3',5'-cyclic GMP
3',5'-cyclic GMP inhibits (-) PDE3A
PDE3A (any of PDE3A, PDE3B) activates (+) Angiogenesis
Endothelin-1 activates (+) EDNRA
EDNRA activates (+) GNAQ
EDNRA inhibits (-) KCNJ2
KCNJ2 activates (+) Ion channel
GNAQ activates (+) PLCB1
PLCB1 (any of PLCB1, PLCB2, PLCB3, PLCB4) activates (+) 1D-myo-inositol 1,4,5-trisphosphate
1D-myo-inositol 1,4,5-trisphosphate activates (+) ITPR1
ITPR1 (any of ITPR1, ITPR2, ITPR3) activates (+) Ion channel
AQP1 activates (+) PTGER2
PTGER2 (any of PTGER2, PTGER4) activates (+) GNAS
ADCYAP1 activates (+) ADCYAP1R1
ADCYAP1R1 activates (+) GNAS
(R)-adrenaline activates (+) ADRB1
(R)-noradrenaline activates (+) ADRB1
ADRB1 (any of ADRB1, ADRB2, ADRB3) activates (+) GNAS
GNAS activates (+) ADCY5
ADCY5 (any of ADCY5, ADCY6) activates (+) 3',5'-cyclic AMP
3',5'-cyclic AMP activates (+) PRKACA
PRKACA (any of PRKACA, PRKACB, PRKACG) activates (+) CREB1; KCNMA1
KCNMA1 activates (+) Ion channel
CREB1 activates (+) REN
REN activates (+) Growth regulation

Genes (52): ADCY5, ADCY6, ADCYAP1, ADCYAP1R1, ADORA1, ADRB1, ADRB2, ADRB3, AGTR1, AQP1, CALM1, CALM2, CALM3, CALML3, CALML5, CALML6, CREB1, EDNRA, GNAI1, GNAI2, GNAI3, GNAQ, GNAS, GUCY1A1, GUCY1A2, GUCY1B1, ITPR1, ITPR2, ITPR3, KCNJ2, KCNMA1, NPR1, PDE1A, PDE1B, PDE1C, PDE3A, PDE3B, PLCB1, PLCB2, PLCB3, PLCB4, PPP3CA, PPP3CB, PPP3CC, PPP3R1, PPP3R2, PRKACA, PRKACB, PRKACG, PTGER2, PTGER4, REN